Level of organisation: Molecular
Cell type: eukaryotic cell
Component: process G-protein coupled acetylcholine receptor binding (GO:0031789), object muscarinic acetylcholine receptor (PR:000001488), action increased
Upstream events: Acetylcholine accumulation in synapses; Acetylcholinesterase (AchE) Inhibition
Downstream events: Occurrence, Focal Seizure; Increased, blood potassium concentration; Altered, Action Potential
Taxa (evidence): zebrafish (moderate), mice (moderate)
Life stages: Embryo (moderate), Juvenile (moderate)
Sex: Unspecific (moderate)

Name: Increased Muscarinic Acetylcholine Receptors
Key event 1602, AOP-Wiki

Part of:
- Acetylcholinesterase Inhibition Leading to Neurodegeneration (AOP 281, as key event)
- Increased Muscarinic M2 Receptor leading to Arrhythmia (AOP 551, as molecular initiating event)
- Inhibition of acetylcholinesterase (AChE) leading to arrhythmias (AOP 559, as key event)

How it works:
Muscarinic acetylcholine receptors (mAChRs) are G-protein-coupled receptors (GPCRs) with five different subtypes (M1, M2, M3, M4, and M5). GPCRs are transmembrane receptors that detect extracellular signals and activate internal pathways which modulate a variety of processes such as locomotion, learning and memory, thermoregulation and epileptic seizures (Gainetdinov and Caron, 1999). Subtypes M1, M3, and M5 are Gq- coupled receptors that activate phospholipase C enzyme resulting in two secondary messengers, inositol 1,4,5-triphosphate (IP3) and diacylglycerol (DAG). Subtypes M2 and M4 are inhibitory and signal using the Gi pathway (Haga, 2013). Gi protein activation inhibits adenylyl cyclase, and reduces the conversion of ATP to cAMP (Jett and Lein, 2011).
In its resting state, the mAChR G-protein subunits (alpha, beta and gamma) are clustered together and the alpha subunit is bound to GDP. Once a ligand binds to an mAChR, the receptor undergoes a conformation change that allows the alpha subunit to exchange its bound GDP with GTP, then the alpha subunit dissociates from the beta and gamma subunits. Once the alpha subunit is free of the beta and gamma subunits, it moves along the cell membrane to affect its target enzyme, which typically sends out secondary messenger signals (Kandel et al., 2013)

How it is measured or detected:
Most studies investigating the function of mAChRs involve blocking signaling from these receptors through use of selective antagonists like atropine or scopolamine, or the use of gene targeted knockout specimens (Bymaster et al. 2003; Faria et al. 2017). The distribution and density of mAChRs can be measured using radiolabeled agonists that bind to the mAChR binding site. The receptor activity can be measured by detecting secondary-messengers regulated by the G-protein.
- Use mAChR agonist [3H] quinuclidinyl benzilate (QNB) to label mAChRs (all subtypes; see Fonnum and Sterri (2011) and measure binding levels as described by Fitzgerald and Costa (1993) and Gazit et al. (1979)
- Determination of the relative levels of specific mAChR subtypes in tissues has been found through the use of subtype-specific antisera as described by Dörje et al. (1991)
- Kinetic measurements of DAG production and IP3 release can be obtained through fluorescent reporters as in Falkenburger et al. (2013) and Dickson et al. (2013).
- Changes in the activity and quantity of cAMP and the cAMP-dependent protein kinases can serve as an indicator of the activity of mAChRs bound to Gi-proteins (M2 and M4). cAMP content can be determined using a radioimmunoassay (RIA) kit (Heikkilä et al., 1991).
- Adenylyl cyclase activity can be determined through an assay as described by Salomon et al. (1974) and used by Raheja and Dip Gill (2007).

Taxonomic applicability:
Taxa:
mAChRs are found in most vertebrates, many of the studies cited are conducted using zebrafish and mice. Zebrafish are frequently used for high-throughput assays as they have well-conserved neurotransmitter structures, including acetylcholine transmitters (Garcia et al., 2016). This can provide valuable data regarding the activation of mAChRs in mammalian systems. Knockout mice also help to elucidate the functions of specific mAChR subtypes (Gainetdinov and Caron, 1999).
Life stage:
mAChRs signal neurons throughout all life stages (Miller and Yeh, 2016). They do not only affect individuals during developmental stages, but there have been some studies conducted specifically on the developmental effects of chemicals that affect acetylcholine signaling (Burke et al., 2017). Most of the whole animal experimental data are from younger specimens, but there have also been experiments on adult individuals (Fitzgerald and Costa, 1993).
Sex:
mAChRs are found in both males and females, with similar functions (Burke et al., 2017).

References:
Burke, R. D., S. W. Todd, E. Lumsden, R. J. Mullins, J. Mamczarz, W. P. Fawcett, R. P. Gullapalli, W. R. Randall, E. F. R. Pereira and E. X. Albuquerque (2017), "Developmental neurotoxicity of the organophosphorus insecticide chlorpyrifos: from clinical findings to preclinical models and potential mechanisms”, Journal of Neurochemistry 142: 162-177. DOI: 10.1111/jnc.14077.
Dickson, E. J., B. H. Falkenburger and B. Hille (2013), "Quantitative properties and receptor reserve of the IP3 and calcium branch of Gq-coupled receptor signaling”, Journal of General Physiology 141(5): 521-535. DOI: 10.1085/jgp.201210886.
Dörje, F., A. I. Levey and M. R. Brann (1991), "Immunological detection of muscarinic receptor subtype proteins (m1-m5) in rabbit peripheral tissues”, Molecular Pharmacology 40(4): 459-462.
Falkenburger, B. H., E. J. Dickson and B. Hille (2013), "Quantitative properties and receptor reserve of the DAG and PKC branch of Gq-coupled receptor signaling”, The Journal of General Physiology 141(5): 537-555. DOI: 10.1085/jgp.201210887.
Faria, M., Prats, E., Padrós, F., Soares, A. M., & Raldúa, D. (2017). Zebrafish is a predictive model for identifying compounds that protect against brain toxicity in severe acute organophosphorus intoxication. Archives of toxicology, 91(4), 1891-1901.
Fitzgerald, B. B. and L. G. Costa (1993), "Modulation of Muscarinic Receptors and Acetylcholinesterase Activity in Lymphocytes and in Brain Areas Following Repeated Organophosphate Exposure in Rats”, Fundamental and Applied Toxicology 20(2): 210-216. DOI: 10.1006/faat.1993.1028.
Fonnum, F. and S. H. Sterri (2011), “Tolerance Development to Toxicity of Cholinesterase Inhibitors”, in Toxicology of organophosphate and carbamate compounds, R. C. Gupta, Ed., Academic Press: 257-267.
Gainetdinov, R. R. and M. G. Caron (1999), "Delineating muscarinic receptor functions”, Proceedings of the National Academy of Sciences of the United States of America 96(22): 12222-12223. DOI: 10.1073/pnas.96.22.12222.
Garcia, G. R., P. D. Noyes and R. L. Tanguay (2016), "Advancements in zebrafish applications for 21st century toxicology”, Pharmacology and Therapeutics 161: 11-21. DOI: 10.1016/j.pharmthera.2016.03.009.
Gazit, H., I. Silman and Y. Dudai (1979), "Administration of an organophosphate causes a decrease in muscarinic receptor levels in rat brain”, Brain Research 174(2): 351-356. DOI: 10.1016/0006-8993(79)90861-8.
Haga, T. (2013), "Molecular properties of muscarinic acetylcholine receptors”, Proceedings of the Japan Academy Series B: Physical and Biological Sciences 89(6): 226-256. DOI: 10.2183/pjab.89.226.
Heikkilä, J., C. Jansson and K. E. O. Åkerman (1991), "Differential coupling of muscarinic receptors to Ca2+ mobilization and cyclic AMP in SH-SY5Y and IMR 32 neuroblastoma cells”, European Journal of Pharmacology: Molecular Pharmacology 208(1): 9-15. DOI: 10.1016/0922-4106(91)90045-J.
Jett, D. A. and P. J. Lein (2011), “Noncholinesterase Mechanisms of Central and Peripheral Neurotoxicity: Muscarinic Receptors and Other Targets”, in Toxicology of organophosphate and carbamate compounds, R. C. Gupta, Ed., Academic Press: 233-245.
Kandel, E., J. Schwartz, T. Jessell, S. Siegelbaum and A. J. Hudspeth (2013), “Modulation of Synaptic Transmission: Second Messengers”, in Principles of Neural Science, Fifth Edition, Blacklick, United States, McGraw-Hill Publishing: 236-259.
Miller, S. L. and H. H. Yeh (2016), “Neurotransmitters and Neurotransmission in the Developing and Adult Nervous System”, in Conn's Translational Neuroscience: 49-84.
Raheja, G. and K. Dip Gill (2007), "Altered cholinergic metabolism and muscarinic receptor linked second messenger pathways after chronic exposure to dichlorvos in rat brain”, Toxicology and Industrial Health 23(1): 25-37. DOI: 10.1177/0748233707072490.
Salomon, Y., C. Londos and M. Rodbell (1974), "A highly sensitive adenylate cyclase assay”, Anal Biochem 58(2): 541-548. DOI: 10.1016/0003-2697(74)90222-x.